A human disease entry

Drugs:
  Riociguat

Name of this disease: Chronic thromboembolic pulmonary hypertension
KEGG disease H01622
Category: Cardiovascular disease

Chronic thromboembolic pulmonary hypertension (CTEPH) is classified as group 4 pulmonary hypertension (PH) by the World Health Organization. It is a rare, but underdiagnosed, complication of acute pulmonary embolism (PE) resulting from occlusion of large pulmonary arteries with a fibrothrombotic material and in many cases, the development of a distal vessel arteriopathy that closely mimics pulmonary arterial hypertension. While the pathogenesis of CTEPH is not entirely understood, the primary pathophysiology appears to be related to an initial thrombotic event followed by both inadequate thrombus resolution and secondary arteriopathy. Several risk factors for development of CTEPH have been found, including the size of the initial PE, splenectomy, chronic inflammatory conditions, and indwelling catheters and cardiac pacemaker leads. There is however an increased incidence of elevated factor VIII levels in CTEPH, and this finding persists after treatment. However, none of these findings explain the development of CTEPH in the majority of patients affected by this disease.

Classification:
  Human diseases in ICD-11 classification > 11 Diseases of the circulatory system > Pulmonary heart disease or diseases of pulmonary circulation > BB01  Pulmonary hypertension

Cross-references:
  ICD-11: BB01.3

References:
  Poch DS and Auger WR. Chronic thromboembolic pulmonary hypertension: detection, medical and surgical treatment approach, and current outcomes. Heart Fail Rev 21:309-22 (2016) PMID:26739298 [drug]
  O'Connell C et al. Chronic thromboembolic pulmonary hypertension. Presse Med 44:e409-16 (2015) PMID:26585271 [description, drug]
  Robbins IM et al. Update on chronic thromboembolic pulmonary hypertension. Trends Cardiovasc Med 27:29-37 (2017) PMID:27345156 [description, drug]
  Witkin AS and Channick RN. Chronic Thromboembolic Pulmonary Hypertension: the End Result of Pulmonary Embolism. Curr Cardiol Rep 17:63 (2015) PMID:26099554 [description, drug]
